FNBP1P1 (Homo sapiens): relations recorded in Comparative Toxicogenomics Database

FNBP1P1 is affected by aristolochic acid A [PMID 33212167].